TNIP2 (TNFAIP3 interacting protein 2)
Homo sapiens, CollecTRI2

Regulator class: candidate transcription cofactor
Content: signed links from curated resources and from text mining of abstracts (ExTRI2); counts in brackets are statements of an increase or a decrease

Activated targets (6):
- MAPK1 (mitogen-activated protein kinase 1): ExTRI2 (2 up, 0 down); PMID 16633345
- TNF (tumor necrosis factor): ExTRI2 (2 up, 0 down); PMID 33932528, 16633345
- PTGS2 (prostaglandin-endoperoxide synthase 2): ExTRI2 (2 up, 0 down); PMID 30355787
- MAP3K8 (mitogen-activated protein kinase kinase kinase 8): ExTRI2 (5 up, 0 down); PMID 15169888, 33361430, 16633345
- IL10 (interleukin 10): ExTRI2 (3 up, 0 down); PMID 30617349, 34267521
- CHUK (component of inhibitor of nuclear factor kappa B kinase complex): ExTRI2 (2 up, 0 down); PMID 21784860

Repressed targets (3):
- IL1B (interleukin 1 beta): ExTRI2 (1 up, 2 down); PMID 35433535, 34267521, 16633345
- ICAM1 (intercellular adhesion molecule 1): ExTRI2; PMID 34267521
- IKBKG (inhibitor of nuclear factor kappa B kinase regulatory subunit gamma): ExTRI2; PMID 14653779

Targets with no sign in the literature, given a positive sign by the database's default rules (4):
- KHDRBS1 (KH RNA binding domain containing, signal transduction associated 1): ExTRI2; PMID 27609421
- MIR8082 (microRNA 8082): ExTRI2; PMID 36503346
- BACE1 (beta-secretase 1): ExTRI2; PMID 37085111
- TLR4 (toll like receptor 4): ExTRI2; PMID 34267521
